Drug group: Short-acting sulfonamide
KEGG drug group DG01784

## Class
Antibacterial
DG01787  Sulfonamide antibacterial

## Members
D01526  Sulfisomidine (JAN)
D00870  Sulfamethizole (JP19/USP/INN)
Sulfadimidine
D02436  Sulfamethazine (USP); Sulfadimidine (INN)
D08539  Sulfadimidine sodium
D02434  Sulfapyridine (USP/INN)
Sulfafurazole
D00450  Sulfisoxazole (JP19/USP); Sulfafurazole (INN)
D05956  Sulfisoxazole acetyl (USP); Acetylsulfisoxazole (JAN)
D05957  Sulfisoxazole diolamine (USAN)
D08543  Sulfanilamide (INN)
D01047  Sulfathiazole (USP/INN)
D07239  Sulfathiourea (INN)
D02440  Phthalylsulfathiazole (INN)
D02437  Sulfaguanidine (INN)
Succinylsulfathiazole
D07060  Succinylsulfathiazole (INN)
D02447  Succinylsulfathiazole
Sulfacetamide
D05947  Sulfacetamide (USP/INN)
D00871  Sulfacetamide sodium (USP)  <US>

## Comment
ATC code: J01EB
